Relations of Homo sapiens NELFA in PhosphoSitePlus, through Pathway Commons

NELFA has its phosphorylation controlled by CDK2 [PMID 15302935, 16964243, 18847512, 19413330, 19664995, 19690332 and 14 more].